1-Acyl-sn-glycero-3-phosphoethanolamine hexadec-9-enoyl (cpd15317) in ModelSEED biochemistry

formula C21H42NO7P, charge 0, mass 451.0

BiGG 1agpe161

Formed in:
- H2O + phosphatidylethanolamine dihexadec-9enoyl <=> H+ + hexadecenoate + 1-Acyl-sn-glycero-3-phosphoethanolamine hexadec-9-enoyl (rxn09155, EC 3.1.1.4)
Consumed in:
- H2O + 1-Acyl-sn-glycero-3-phosphoethanolamine hexadec-9-enoyl <=> H+ + Glycerophosphoethanolamine + hexadecenoate (rxn08807, EC 3.1.1.5)